MNXR110175: R06355

Reaction: levopimaradienal = levopimaradienol
Not balanced or not checked.
Compounds:
- levopimaradienal (MNXM734866; chebi:52483), C20H30O, charge 0, SMILES CC(C)C1=CC[C@H]2C(=C1)CC[C@@H]1[C@]2(C)CCC[C@@]1(C)C=O
- levopimaradienol (MNXM734876; chebi:52482), C20H32O, charge 0, SMILES CC(C)C1=CC[C@H]2C(=C1)CC[C@H]1[C@](C)(CO)CCC[C@]21C
EC numbers: 1.14.13.-

The same reaction in each source database:
- KEGG R06355: Levopimarinol <=> Levopimarinal
- ModelSEED rxn04228 (R06355): Levopimarinol = 2 H+ + Levopimarinal
